TENM4 (Homo sapiens): relations recorded in Comparative Toxicogenomics Database
This database curates links between chemicals and genes. Its gene-to-gene pairs are inferred by rule, often only because both genes are linked to the same chemical, so the cited papers may not show a direct effect.

TENM4 has its expression controlled by NOG [PMID 27188386]; TGFB1 [PMID 30165855].
TENM4 is affected by 17beta-estradiol [PMID 19619570, 20660070, 30165855]; 2,3,7,8-tetrachlorodibenzodioxine [PMID 19619570]; 4,4'-sulfonyldiphenol [PMID 31601247]; Aflatoxin B2 alpha [PMID 30157460]; Copper [PMID 20971185]; aristolochic acid A [PMID 33212167]; benzo[a]pyrene [PMID 27901495, 30157460]; benzo[e]pyrene [PMID 30157460]; bisphenol A [PMID 27685785, 29097150, 29275510, 30951980, 31601247]; crocidolite asbestos [PMID 29523930]; dorsomorphin [PMID 27188386]; doxorubicin [PMID 29803840]; entinostat [PMID 27188386]; fulvestrant [PMID 31601247]; hydroquinone [PMID 31256213]; iron dichloride [PMID 35984750]; methapyrilene [PMID 30157460]; methylmercury chloride [PMID 28001369]; progesterone [PMID 20660070]; silicon dioxide [PMID 25351596]; sodium arsenite [PMID 28589171, 29361514, 34032870]; sunitinib [PMID 31533062]; temozolomide [PMID 31758290]; tert-butyl hydroperoxide [PMID 15336504]; trichostatin A [PMID 24935251, 26272509, 27188386].
TENM4 is affected by valproic acid [PMID 23179753, 25192806, 25979313, 26272509, 27188386]; zoledronic acid [PMID 24714768].